Riboflavin biosynthesis pathway and the purine metabolic network in B subtilis
Manipulation of Purine Metabolic Networks for Riboflavin Production in Bacillus subtilis. Yiwen Sun, et al. ACS Omega. 2020 Nov 17;5(45):29140-29146. PMC7675574, F1

Riboflavin biosynthesis pathway and the purine metabolic network in B subtilis. Guanine, xanthine, hypoxanthine, adenine bases, nucleosides, nucleotides, and deoxyribonucleotides can be interconverted through salvage pathways (green), interconversion pathways (blue), nucleotidase (pink), and ribonucleoside-diphosphate reductase (orange).

Automatic matches of the figure's words to Homo sapiens gene names (unchecked): NT5C2, EMP2, BRAP, MFAP1, HPRT1
